HIF3A: pathway-derived functional interactions
Reactome functional interaction network. Organism: Homo sapiens.

- HIF3A acts on [catalysis, inhibition, same complex, shared input] CCDC22, COMMD1, CUL2, ELOB, ELOC, RBX1, VHL.
- HIF3A acts on [catalysis, same complex, shared input] RPS27A, UBA52, UBB, UBC.
- HIF3A acts on [catalysis, shared input] UBE2D1, UBE2D2, UBE2D3.
- HIF3A is acted on by [catalysis, same complex, shared input] EGLN1, EGLN3, LIMD1.
- HIF3A is acted on by [catalysis] ADRM1, EGLN2, PSMA1, PSMA2, PSMA3, PSMA4, PSMA5, PSMA6, PSMA7, PSMB1, PSMB2, PSMB3, PSMB4, PSMB5, PSMB6, PSMB7, PSMC1, PSMC2, PSMC3, PSMC4, PSMC5, PSMC6, PSMD1, PSMD11, PSMD12, PSMD13, PSMD14, PSMD2, PSMD3, PSMD6, PSMD7, PSMD8, SEM1.
- HIF3A is acted on by [expression control, same complex, shared input] EP300.
- HIF3A is acted on by [expression control] NR3C1.
- HIF3A is functionally linked, without direction, to [same complex, shared input] ARNT, CREBBP.
- HIF3A is functionally linked, without direction, to [shared input] HIF1A.
- HIF3A is inhibited by (-) [inhibition] CITED2, UBXN7.